L-rhamnose degradation in Escherichia coli (strain SE11)

Class: Carbohydrate degradation

Sub-pathway: glycerone phosphate from L-rhamnose
Step 1 of 3: L-rhamnose isomerase, gene rhaA (ECSE_4191), UniProt B6I4P5, EC 5.3.1.14
  L-rhamnopyranose = L-rhamnulose [RHEA:23160]
  Cofactors: Mn(2+)
  Location: Cytoplasm
  Evidence for the pathway: by sequence model
Step 2 of 3: Rhamnulokinase, gene rhaB (ECSE_4192), UniProt B6I4P6, EC 2.7.1.5
  L-rhamnulose + ATP = L-rhamnulose 1-phosphate + ADP + H(+) [RHEA:20117]
  Cofactors: Mg(2+)
  Evidence for the pathway: by sequence model
Step 3 of 3: Rhamnulose-1-phosphate aldolase, gene rhaD (ECSE_4190), UniProt B6I4P4, EC 4.1.2.19
  L-rhamnulose 1-phosphate = (S)-lactaldehyde + dihydroxyacetone phosphate [RHEA:19689]
  Cofactors: Zn(2+)
  Location: Cytoplasm
  Evidence for the pathway: by sequence model
